A KEGG ortholog group

## Pathways
Oxidative phosphorylation (map00190)
Metabolic pathways (map01100)
Thermogenesis (map04714)
Retrograde endocannabinoid signaling (map04723)
Non-alcoholic fatty liver disease (map04932)
Alzheimer disease (map05010)
Parkinson disease (map05012)
Amyotrophic lateral sclerosis (map05014)
Huntington disease (map05016)
Prion disease (map05020)
Pathways of neurodegeneration - multiple diseases (map05022)
Chemical carcinogenesis - reactive oxygen species (map05208)
Diabetic cardiomyopathy (map05415)

## Modules
NADH dehydrogenase (ubiquinone) Fe-S protein/flavoprotein complex, mitochondria (M00143)

Name of this ortholog: NADH dehydrogenase (ubiquinone) Fe-S protein 5
KEGG ortholog K03938
Symbol: NDUFS5

## Genes in model organisms
Homo sapiens (human): NDUFS5
Mus musculus (house mouse): Ndufs5
Drosophila melanogaster (fruit fly): ND-15
Caenorhabditis elegans (nematode): nduf-5
Arabidopsis thaliana (thale cress): AT2G47690, AT3G62790
Rattus norvegicus (rat): Ndufs5-ps2, Ndufs5
Danio rerio (zebrafish): ndufs5
Oryza sativa japonica (Japanese rice): 4346289

## Cross-references
TC: 3.D.1.6

## References
Loeffen J et al. The human NADH: ubiquinone oxidoreductase NDUFS5 (15 kDa) subunit: cDNA cloning, chromosomal localization, tissue distribution and the absence of mutations in isolated complex I-deficient patients. J Inherit Metab Dis 22:19-28 (1999) doi:10.1023/A:1005434912463
